MNXR198118: biphenyl-2,3-diol 1,2-dioxygenase

Reaction: biphenyl-2,3-diol + O2 = 2-hydroxy-6-oxo-6-phenylhexa-2,4-dienoate + H(+)
Mass and charge balanced.
Compounds:
- biphenyl-2,3-diol (MNXM1143; chebi:16205), C12H10O2, charge 0, SMILES OC1=CC=CC(C2=CC=CC=C2)=C1O
- O2 (MNXM735438; chebi:15379), O2, charge 0, SMILES O=O
- 2-hydroxy-6-oxo-6-phenylhexa-2,4-dienoate (MNXM1371073; metacycM:CPD-613), C12H9O4, charge -1, SMILES O=C(/C=C/C=C(\O)C(=O)[O-])C1=CC=CC=C1
- H(+) (MNXM1; mnx:PROTON), H, charge 1, SMILES [H+]
EC numbers: 1.13.11.39 (biphenyl-2,3-diol 1,2-dioxygenase)

The same reaction in each source database:
- MetaCyc BIPHENYL-23-DIOL-12-DIOXYGENASE-RXN: dioxygen + biphenyl-2,3-diol => 2-hydroxy-6-oxo-6-phenylhexa-2,4-dienoate + H+
